Relations of Homo sapiens SLC51A in Comparative Toxicogenomics Database, through Pathway Commons
Gene-to-gene relations here were derived automatically, often by joining two papers through a shared chemical. They need not mean that one gene acts on the other.

SLC51A catalyses a step that precedes the step catalysed by CYP3A4 [PMID 32294204, 36473578].
SLC51A changes the state of CASP3 [PMID 15767249, 16322111, 32294204]; HUWE1 [PMID 21507240, 32294204]; MCL1 [PMID 21507240, 32294204]; NR1H4 [PMID 19445040, 32294204]; PTK2 [PMID 12873810, 15767249, 16322111, 19837105, 20020783, 23300732 and 2 more]; SLCO1B1 [PMID 31254566, 32294204].
SLC51A has its expression controlled by HIF1A [PMID 24703425]; NR1H4 [PMID 16423920, 24703425].
SLC51A has its state changed by HSD11B1 [PMID 21453287, 22291955].
SLC51A is affected by (-)-epigallocatechin 3-gallate [PMID 22178739]; 8-Br-cAMP [PMID 22079614]; Augmentin [PMID 34767876]; GW 4064 [PMID 22178739, 26655953, 27609522, 34767876, 35224661]; N-Nitrosopyrrolidine [PMID 32234424]; O-methyleugenol [PMID 32234424]; Resveratrol [PMID 23557933]; Rosiglitazone [PMID 25572481]; acrylamide [PMID 32763439]; aflatoxin B1 [PMID 27153756, 30157460]; all-trans-retinoic acid [PMID 16604517, 33167477]; amoxicillin [PMID 34767876]; atazanavir sulfate [PMID 32152650]; benzo[a]pyrene [PMID 27901495, 32234424]; benzo[e]pyrene [PMID 30157460]; bisphenol A [PMID 30248606, 30903817, 31601247, 31715268, 33243503]; bosentan [PMID 29761207]; budesonide [PMID 19562681]; calcitriol [PMID 16002434, 19562681]; chenodeoxycholic acid [PMID 16423920, 19562681, 22178739, 22291955, 24703425, 25055961 and 4 more]; cholic acid [PMID 25055961, 25582706]; clavulanic acid [PMID 34767876]; copper(II) sulfate [PMID 19549813]; cyclosporin A [PMID 25562108, 27989131, 34681664]; deoxycholic acid [PMID 22268002, 25055961, 25582706, 32152650].
SLC51A is affected by deoxynivalenol [PMID 35224661, 35307453]; dexamethasone [PMID 19562681]; dioxygen [PMID 24703425]; fidaxomicin [PMID 32294204]; fulvestrant [PMID 31601247]; glycochenodeoxycholic acid [PMID 32152650]; glycocholic acid [PMID 32152650]; glycodeoxycholic acid [PMID 32152650]; hydrogen peroxide [PMID 20044591]; leflunomide [PMID 28988120]; lithocholic acid [PMID 17256725, 19562681, 25055961, 25582706]; methapyrilene [PMID 30157460]; methotrexate [PMID 24449571]; nickel atom [PMID 24768652, 25583101]; obeticholic acid [PMID 26655953, 27939613]; paracetamol [PMID 26690555, 33387578]; phenobarbital [PMID 35881160]; propiconazole [PMID 36291160]; quercetin [PMID 21632981]; quinolin-8-ol [PMID 21632981]; rifampicin [PMID 27199754]; ritonavir [PMID 26626330]; sulforaphane [PMID 34767876]; tebuconazole [PMID 36291160]; triclosan [PMID 34681664].
SLC51A is affected by tris(2-butoxyethyl) phosphate [PMID 29024780]; urethane [PMID 28818685]; ursodeoxycholic acid [PMID 25055961, 25582706]; valproic acid [PMID 25979313, 29154799].
SLC51A is in a complex with NCOR1; SLC51B.